Relations of Homo sapiens TSPEAR-AS1 in Comparative Toxicogenomics Database, through Pathway Commons

TSPEAR-AS1 is affected by Securinine [PMID 32662633]; benzo[a]pyrene [PMID 32234424].